Paper: PMC5243976
Pathway figure: Synthetic pathway for preparation of 4a-4j
